MNXR154137: 7-methyl-octanoyl-ACP malonyl-acyl-carrier-protein C-acyltransferase decarboxylating

Reaction: 7-methyl-octanoyl-ACP (MNXM1092014) + carboxyacetyl-[acyl-carrier protein] (MNXM731937) = 9-methyl-3-oxo-decanoyl-ACP (MNXM1092028) + CO2 (MNXM13) + acyl carrier protein
Not balanced or not checked.
Compounds:
- 7-methyl-octanoyl-ACP (MNXM1092014; biggM:7moACP)
- carboxyacetyl-[acyl-carrier protein] (MNXM731937; chebi:17330), C3H3O3S*, charge 0, SMILES [*]SC(=O)CC(=O)O
- 9-methyl-3-oxo-decanoyl-ACP (MNXM1092028; biggM:9m3odACP)
- CO2 (MNXM13; chebi:16526), CO2, charge 0, SMILES O=C=O
- acyl carrier protein (named as in the source reaction)

The same reaction in each source database:
- BiGG 7MOACA (7-methyl-octanoyl-ACP malonyl-acyl-carrier-protein C-acyltransferase decarboxylating): Acyl carrier protein + CO2 CO2 + 9-methyl-3-oxo-decanoyl-ACP = H+ + Malonyl-[acyl-carrier protein] + 7-methyl-octanoyl-ACP
